MNXR142864: Maltodecaose exchange

Reaction: Maltodecaose [side 1] = Maltodecaose [side 2]
Mass and charge balanced. Transport between compartments.
Compounds:
- Maltodecaose (MNXM1103696; biggM:CE2839), C60H102O51, charge 0, SMILES OC[C@@H]1O[C@@H](O[C@@H]2[C@@H](O)[C@H](O)[C@H](O[C@@H]3[C@@H](O)[C@H](O)[C@H](O[C@@H]4[C@@H](O)[C@H](O)[C@H](O[C@@H]5[C@@H](O)[C@H](O)[C@H](O[C@@H]6[C@@H](O)[C@H](O)[C@H](O[C@H]7[C@H](O)[C@@H](O)[C@@H](O[C@H]8[C@H](O)[C@@H](O)[C@@H](O[C@H]9[C@H](O)[C@@H](O)[C@@H](O[C@H]%10[C@H](O)[C@@H](O)C(O)O[C@@H]%10CO)O[C@@H]9CO)O[C@@H]8CO)O[C@@H]7CO)O[C@H]6CO)O[C@H]5CO)O[C@H]4CO)O[C@H]3CO)O[C@H]2CO)[C@@H](O)[C@H](O)[C@H]1O

The same reaction in each source database:
- BiGG EX_CE2839_e (Maltodecaose exchange): Maltodecaose [model boundary] = Maltodecaose [extracellular]
- BiGG HMR_8567 (HMR 8567): Maltodecaose [extracellular] = Maltodecaose [cytosol]
- VMH HMR_8567: maltodecaose [cytosol] => maltodecaose [extracellular]
